Biosynthesis of fumagillin in Aspergillus fumigatus

Organism: Aspergillus fumigatus (NCBI taxon 746128)
Biosynthetic class: other ('Alkaloid')
Locus: MT424563.1, positions 1-58000
Annotation: completeness unknown, quality questionable, entry retired (Missing gene annotations).

Compounds
- fumagillin: SMILES CC(=CC[C@@H]1[C@@](O1)(C)[C@H]2[C@@H]([C@@H](CC[C@]23CO3)OC(=O)/C=C/C=C/C=C/C=C/C(=O)O)OC)C; database ids npatlas:NPA010119

References: PMID 32640519, doi:10.3390/md18070352